Organism: Homo sapiens

Regulation collected from pathway and interaction resources:
- Binding partners, no direction known: BANP [HINT, HuRI, IntAct; PMID 33961781, 28514442, 32296183]

Intercellular roles and location: intracellular

Target: VMAC
Identifier: Q2NL98
Protein name: Vimentin-type intermediate filament-associated coiled-coil protein